Organism: Arabidopsis thaliana

Ligands in cell-cell communication lists:
- AT1G13750: listed by PlantPhoneDB; from IntAct; from BIOGRID
- AT1G54010: listed by PlantPhoneDB; from IntAct; from BIOGRID
- AT3G14220: listed by PlantPhoneDB; from IntAct; from BIOGRID
- AT3G16370: listed by PlantPhoneDB; from STRING; from IntAct; from BIOGRID
- AT5G14920: listed by PlantPhoneDB; from IntAct; from BIOGRID
- BGAL1 (Beta-galactosidase 1): listed by PlantPhoneDB; from IntAct; from BIOGRID
- BGAL3 (Beta-galactosidase 3): listed by PlantPhoneDB; from IntAct; from BIOGRID
- FUC1 (Alpha-L-fucosidase 1): listed by PlantPhoneDB; from IntAct; from BIOGRID
- GASA4 (Gibberellin-regulated protein 4): listed by PlantPhoneDB; from IntAct; from BIOGRID
- PRXR1: listed by PlantPhoneDB; from IntAct; from BIOGRID
- RCI3: listed by PlantPhoneDB; from IntAct; from BIOGRID

Receptor: BRL2
Protein name: Serine/threonine-protein kinase BRI1-like 2